Pathway figure: Subsets and functions of CD4+ T cells
Paper: CD4+ T-Cell Senescence in Neurodegenerative Disease: Pathogenesis and Potential Therapeutic Targets. Yan Gao, et al. Cells. 2024 May;13(9). PMC11083511, F1
Possible Homo sapiens genes, matched automatically to the figure's text: GATA3, IRF4, AHR, CD4, FOXP3, BCL6

Caption: Subsets and functions of CD4+ T cells. CD4+ TNs initiate immune responses primarily by secreting specific cytokines after activation and differentiation into various effector subtypes. The differentiation of each subset is dependent on the activation of various transcription factors. T-bet, GATA3, IRF4, RORγt, AHR, Foxp3, and Bcl-6 are the transcription factors for Th1, Th2, Th9, Th17, Th22, Tfh, and Treg, respectively. Th1 cells, typically stimulated by intracellular pathogens such as bacteria and viruses, produce IFN-γ and TNF-α. Th1 cells enhance the host’s anti-infection capabilities and promote pathogen clearance by releasing cytokines, particularly IFN-γ, thereby playing a defensive role. Th2 cells secrete cytokines such as IL-4, IL-5, and IL-13 and are involved in mediating immune responses against bacteria, allergens, and toxins. The hallmark cytokine of Th17 is IL-17. Th17 cells can identify and monitor tissue damage and inflammatory conditions in the body and guide the inflammatory response and tissue repair process. Th17 cells interact with and regulate other immune cells and maintain immune system balance through self-regulation. TNs differentiate into Th9 cells under the promotion of TGF-b and IL-4, mainly secreted by Th2 cells. Although Th2 and Th9 share the STAT6 signaling pathway, there are other transcriptional differences that distinguish them. For example, PU.1, an ETS family transcription factor, is highly expressed in Th9 cells and is associated with the secretion of IL-9 by Th9 cells, while inhibiting Th2 differentiation. Treg cells primarily secrete TGF-β and IL-10, demonstrating immunosuppressive functions. Treg cells are mainly involved in immune tolerance and regulation, ensuring an appropriate immune response to foreign antigens and preventing excessive immune responses leading to autoimmune diseases and excessive inflammation, thus maintaining immune system tolerance to self-antigens. Tfh cells are located in B-cell follicles and directly participate in humoral immunity by promoting germinal center (GC) reactions and the differentiation of memory B cells and plasma cells. Tfh cells highly express the master transcription factor Bcl-6, inducible co-stimulatory molecule (ICOS), programmed death-1 (PD-1), and chemokine receptor CXCR5. Tfh-cell differentiation is mediated by the production of IL-6 and IL-21, which induce the expression of the Bcl-6 transcription factor through the STAT3 signal. Initial T cells differentiate into Th22 cells in the presence of IL-6 and TNF-α. The hallmark cytokine of Th22 cells, IL-22, is a member of the IL-10 family, expressing aryl hydrocarbon receptor (AhR) and CCR10
